3-dehydroquinate biosynthesis I

Organisms with evidence: Petunia x hybrida
Source: PlantCyc 17.0

Identifier: PWY-6164
Pathway class: 3-Dehydroquinate Biosynthesis
Part of: chorismate biosynthesis I
Linked pathways: 3-dehydroquinate -> chorismate biosynthesis from 3-dehydroquinate; D-erythrose 4-phosphate -> pentose phosphate pathway (non-oxidative branch) I
Expected taxonomic range: Chlorophyta; Rhodophyta; Basidiomycota; Bacillariophyta; Ascomycota; Apicomplexa; Viridiplantae; Bacteria
References: PMID 4200844, 16963634

Summary:
Chorismate is an intermediate in the synthesis of three amino acids: L-phenylalanine, L-tyrosine and L-tryptophan. In addition it is a precursor of folic acid, ubiquinone, menaquinone, and enterochelin [PMID 4200844]. Chorismate is synthesized from 3-dehydroquinate, which can be synthesized in different pathways in different organisms. In this pathway, which describes 3-dehydroquinate biosynthesis in bacteria, it is synthesized from the common central metabolism intermediate D-erythrose 4-phosphate in two steps. The pathway describes the first part of the shikimate pathway (see chorismate biosynthesis I), and is found in prokaryotes (mostly bacteria) and several eukaryotes, including ascomycete fungi, apicomplexans, plants and algae [PMID 16963634]. In Escherichia coli, the first reaction in the pathway is catalyzed by three separate enzymes, each of which is subject to feedback inhibition by one of the three amino acids that are synthesized from chorismate - L-phenylalanine, L-tyrosine and L-tryptophan. The enzyme subject to regulation by tryptophan (encoded by aroH) cannot be inhibited more than 60 percent, ensuring that sufficient enzymatic activity is present to permit synthesis of the other four metabolites synthesized from chorismate even in the presence of all three amino acids.

Reaction steps:
1. phosphoenolpyruvate + D-erythrose 4-phosphate + H2O <=> 3-deoxy-D-arabino-heptulosonate 7-phosphate + phosphate (EC 2.5.1.54; DAHPSYN-RXN)
   enzyme: 3-deoxy-7-phosphoheptulonate synthase [Arabidopsis thaliana], encoded by DHS2 (AT4G33510); evidence: PMID 1681544. Note: The cDNA encoding 3-deoxy-D-arabino-heptulosonate 7-phosphate synthase (DHS2) was identified and isolated from Arabidopsis thaliana. The molecular function was confirmed by functional complementation of DHS deficient yeast mutants. The enzyme catalyzes the first committed step in the biosynthesis of aromatic amino acids, i.e. the condensation of phosphoenolpyruvate and erythrose 4-phosphate to yield 3-deoxy-D-arabino-heptulosonate 7-phosphate (DAHP). In contrast to the other gene encoding 3-deoxy-D-arabino-heptulosonate 7-phosphate synthase in Arabidopsis DHS1, DHS2 was not induced in response to wounding and bacterial pathogens (Pseudomonas syringae) indicating distinct physiological roles.
   enzyme: 3-deoxy-7-phosphoheptulonate synthase [Arabidopsis thaliana], encoded by DHS1 (AT4G39980); evidence: PMID 1681544, 12177500. Note: The cDNA encoding 3-deoxy-D-arabino-heptulosonate 7-phosphate synthase (DHS1) was identified and isolated from Arabidopsis thaliana. The molecular function was confirmed by functional complementation of DHS deficient yeast mutants and recombinant expression in E. coli. The enzyme catalyzes the first committed step in the biosynthesis of aromatic amino acids, i.e. the condensation of phosphoenolpyruvate and erythrose 4-phosphate to yield 3-deoxy-D-arabino-heptulosonate 7-phosphate (DAHP). DHS1 was induced in response to wounding and bacterial pathogens (Pseudomonas syringae) whereas the other gene encoding 3-deoxy-D-arabino-heptulosonate 7-phosphate synthase in Arabidopsis, i.e. DHS2 was not indicating distinct physiological roles.
2. 3-deoxy-D-arabino-heptulosonate 7-phosphate => 3-dehydroquinate + phosphate (EC 4.2.3.4; 3-DEHYDROQUINATE-SYNTHASE-RXN)
   no enzyme is linked to this step in the database

Genes (2): DHS2, DHS1
